ATP-dependent DNA helicase RecQ
KEGG ortholog K03654
Symbol: recQ
EC: 5.6.2.4

[Pathways]
- RNA degradation (map03018)
- Homologous recombination (map03440)

[Functional classification]
- KEGG Orthology (KO) > Brite Hierarchies > Protein families: genetic information processing > Messenger RNA biogenesis
- KEGG Orthology (KO) > Brite Hierarchies > Protein families: genetic information processing > DNA repair and recombination proteins
- Enzymes > 5. Isomerases > 5.6  Isomerases altering macromolecular conformation > 5.6.2  Enzymes altering nucleic acid conformation > 5.6.2.4  DNA 3'-5' helicase
- Messenger RNA biogenesis > Prokaryotic type > Bacterial mRNA degradation factors > RNA degradosome components > Helicases
- DNA repair and recombination proteins > Prokaryotic type > DSBR (double strand breaks repair) > NHEJ (non-homologous end-joining) > SHDIR (short-homology-dependent illegitimate recombination) > Supressor

[Genes in model organisms]
- Escherichia coli K-12 MG1655: recQ
- Bacillus subtilis subsp. subtilis 168: yocI, recQ
- Oryza sativa japonica (Japanese rice): 4344306
- Pseudomonas aeruginosa PAO1: recQ
- Synechocystis sp. PCC 6803: recQ

[Cross-references]
- COG: COG0514

[References]
- Sanchez H et al. Recruitment of Bacillus subtilis RecN to DNA double-strand breaks in the absence of DNA end processing. J Bacteriol 188:353-60 (2006) doi:10.1128/JB.188.2.353-360.2006
- Umezu K et al. Escherichia coli RecQ protein is a DNA helicase. Proc Natl Acad Sci U S A 87:5363-7 (1990) PMID:2164680
